Ortholog: germ cell nuclear factor
KEGG ortholog K08561
Symbol: NR6A1, GCNF

Diseases:
* Oculovertebral syndrome (H02985)

Functional classification:
* KEGG Orthology (KO) > Brite Hierarchies > Protein families: genetic information processing > Transcription factors
* KEGG Orthology (KO) > Brite Hierarchies > Protein families: signaling and cellular processes > Nuclear receptors
* Transcription factors > Eukaryotic type > Zinc finger > Cys4 germ cell nuclear factor
* Nuclear receptors > 6. Germ cell nuclear factor > 6A. Germ cell nuclear factor receptor

Genes in model organisms:
* Homo sapiens (human): NR6A1
* Mus musculus (house mouse): Nr6a1
* Rattus norvegicus (rat): Nr6a1
* Danio rerio (zebrafish): nr6a1a, nr6a1b

References:
* Chen F et al. Cloning of a novel orphan receptor (GCNF) expressed during germ cell development. Mol Endocrinol 8:1434-44 (1994) PMID:7854358
